# Prekinamycin
KEGG compound C12393

## Properties
  Formula: C18H10N2O4
  Exact mass: 318.0641
  Mol weight: 318.28

## Reactions
  Stealthin C <=> Prekinamycin (R06673)
  Prekinamycin <=> Kinamycin D (R06674)

## Pathways
  Biosynthesis of type II polyketide products (map01057)

## Classification
  Lipids > PK  Polyketides > PK08 Angucyclines

## Cross-references
  CAS: 120796-24-9
  PubChem: 582783
  ChEBI: 32045
  KNApSAcK: C00017655
  J-GLOBAL: J818.255H
